Caption: SOS signaling pathway functions in ion homeostasis and Na+ extrusion from cytosol; A rise in cytosolic calcium is induced by high extracellular salt concentrations. The calcium sensor SOS3 interacts with and activates the protein kinase SOS2 when it detects a signal. The ion transporter activities of transcription factors (TFs) are then regulated by activated SOS2 to regulate ion homeostasis or gene expression. The SOS1 Na+/H+ antiporter, the NHX vacuolar Na+/H+ exchangers, and the Na+/H+ transporter HKT1 are all SOS2 targets. Tonoplast ATPase and pyrophosphates, water channels, and the K+ transporter are among the other targets.
Paper: An Insight into Abiotic Stress and Influx Tolerance Mechanisms in Plants to Cope in Saline Environments. Zarmina Gul, et al. Biology (Basel). 2022 Apr;11(4):597. PMC9028878, F4
Pathway figure: An Insight into Abiotic Stress and Influx Tolerance Mechanisms in Plants to Cope in Saline Environments
